# Hyaluronan mediated motility receptor (gene HMMR, UniProt O75330, HMDBP10894, locus 5q33.2-qter); also called CD168 antigen, Intracellular hyaluronic acid-binding protein, Receptor for hyaluronan-mediated motility

Organism: Homo sapiens
Location: Cytoplasm; Cell surface
General function: Replication, recombination and repair
Specific function: Involved in cell motility. When hyaluronan binds to HMMR, the phosphorylation of a number of proteins, including the focal adhesion kinase occurs. May also be involved in cellular transformation and metastasis formation, and in regulating extracellular-regulated kinase (ERK) activity

## Associated metabolites
Hyaluronic acid

## References
PMID 14702039, PMID 15489334, PMID 18669648, PMID 19413330, PMID 15372022, PMID 19007248, PMID 16565220, PMID 8890751, PMID 9601098